Caption: Metabolic reconstruction of the alphaproteobacterial population genomes MC1, HYP1 and USC1. Colours indicate the genome or combination of genomes (Venn diagram) in which the cycle or enzymes are found. Abbreviations: H4F tetrahydrofolate pathway, H4MPT tetrahydromethanopterin pathway, TCA tricarboxylic acid cycle, EMC ethylmalonyl-CoA pathway, EMP Embden–Meyerhof–Parnas pathway (glycolysis), CBB Calvin–Benson–Bassham cycle, PHB polyhydroxybutyrate pathway, LPS lipopolysaccharide, CODH carbon monoxide dehydrogenase, NiFe nickel iron hydrogenase, nitrogenase (NifHDK), pMMO particulate methane monooxygenase, pMMO2 particulate methane monooxygenase isozyme II, sMMO soluble methane monooxygenase, pXMO homologue of particulate methane monooxgyenase, CH3OH methanol, I complex I NADH dehydrogenase, II complex II succinate dehydrogenase, III complex III cytochrome bc1, IV cytochrome c oxidase, IV cbb3 complex IV cytochrome cbb3 oxidase, cyd complex IV cytochrome bd oxidase, FDH formate dehydrogenase, EHR energy converting hydrogenase related (part of formate hydrogenlyase complex), SO42− sulphate, MoO42− molybdate, Zn zinc, PO43− phosphate, CHOH formaldehyde, sulphate adenylyltransferase (SatAB), APS adenosine 5'-phosphosulphate, SO32− sulphite, adenylylsulphate reductase (AprAB), dissimilatory sulphite reductase (DsrAB), H2S hydrogen sulphide, dissimilatory sulphite reductase electron transport complex (DsrK representing the DsrKMJOP complex), SoxYZ/SoxAX/SoxB/SoxCD = sulphur oxidising proteins. See Supplementary Fig. for detailed gene presence/absence and Supplementary Table for the list of additional abbreviations
Paper: Methanotrophy across a natural permafrost thaw environment. Caitlin M Singleton, et al. ISME J. 2018 Oct;12(10):2544-2558. PMC6155033, F4
Pathway figure: Metabolic reconstruction of the alphaproteobacterial population genomes MC1, HYP1 and USC1
